Peptidoglycan recycling in Neisseria meningitidis serogroup C / serotype 2a (strain ATCC 700532 / DSM 15464 / FAM18)

Class: Cell wall biogenesis

Member: Anhydro-N-acetylmuramic acid kinase, gene anmK (NMC1788), UniProt A1KVQ5, EC 2.7.1.170
  1,6-anhydro-N-acetyl-beta-muramate + ATP + H2O = N-acetyl-D-muramate 6-phosphate + ADP + H(+) [RHEA:24952]
  Function: Catalyzes the specific phosphorylation of 1,6-anhydro-N-acetylmuramic acid (anhMurNAc) with the simultaneous cleavage of the 1,6-anhydro ring, generating MurNAc-6-P. Is required for the utilization of anhMurNAc either imported from the medium or derived from its own cell wall murein, and thus plays a role in cell wall recycling.
  Evidence for the pathway: by sequence model
Member: Beta-hexosaminidase, gene nagZ (NMC0469), UniProt A1KSD9, EC 3.2.1.52
  Hydrolysis of terminal non-reducing N-acetyl-D-hexosamine residues in N-acetyl-beta-D-hexosaminides.
  Location: Cytoplasm
  Evidence for the pathway: by sequence model
